calcitriol,adrenodoxin:oxygen oxidoreductase (24-hydroxylating)
KEGG reaction R09515

Equation
Calcitriol + 2 Reduced adrenal ferredoxin + 2 H+ + Oxygen <=> Calcitetrol + 2 Oxidized adrenal ferredoxin + H2O

Compounds
H2O (C00001, H2O)
Oxygen (C00007, O2)
H+ (C00080, H)
Reduced adrenal ferredoxin (C00662)
Oxidized adrenal ferredoxin (C00667)
Calcitriol (C01673, C27H44O3)
Calcitetrol (C18231, C27H44O4)

Substrate-product pairs
Calcitriol / Calcitetrol (RC01223)

Pathways
Steroid biosynthesis (map00100)
Metabolic pathways (map01100)

Enzymes
vitamin D3 24-hydroxylase (EC 1.14.15.16)

Orthologs
vitamin D3 24-hydroxylase (CYP24A1, K07436): human CYP24A1

Cross-references
RHEA: 24967
